UMP biosynthesis via de novo pathway in Leptospira borgpetersenii serovar Hardjo-bovis (strain JB197)

Class: Pyrimidine metabolism

Sub-pathway: (S)-dihydroorotate from bicarbonate
Step 1 of 3: Carbamoyl phosphate synthase small chain, gene carA (LBJ_2119), UniProt Q04R57, EC 6.3.5.5
  hydrogencarbonate + L-glutamine + 2 ATP + H2O = carbamoyl phosphate + L-glutamate + 2 ADP + phosphate + 2 H(+) [RHEA:18633]
  L-glutamine + H2O = L-glutamate + NH4(+) [RHEA:15889]
  Function: Small subunit of the glutamine-dependent carbamoyl phosphate synthetase (CPSase). CPSase catalyzes the formation of carbamoyl phosphate from the ammonia moiety of glutamine, carbonate, and phosphate donated by ATP, constituting the first step of 2 biosynthetic pathways, one leading to arginine and/or urea and the other to pyrimidine nucleotides. The small subunit (glutamine amidotransferase) binds and cleaves glutamine to supply the large subunit with the substrate ammonia.
  Evidence for the pathway: by sequence model
Step 2 of 3: Aspartate carbamoyltransferase catalytic subunit, gene pyrB (LBJ_0731), UniProt Q04UL7, EC 2.1.3.2
  carbamoyl phosphate + L-aspartate = N-carbamoyl-L-aspartate + phosphate + H(+) [RHEA:20013]
  Function: Catalyzes the condensation of carbamoyl phosphate and aspartate to form carbamoyl aspartate and inorganic phosphate, the committed step in the de novo pyrimidine nucleotide biosynthesis pathway.
  Evidence for the pathway: by sequence model

Sub-pathway: UMP from orotate
Step 1 of 2: Orotate phosphoribosyltransferase, gene pyrE (LBJ_2101), UniProt Q04R73, EC 2.4.2.10
  orotidine 5'-phosphate + diphosphate = orotate + 5-phospho-alpha-D-ribose 1-diphosphate [RHEA:10380]
  Cofactors: Mg(2+)
  Function: Catalyzes the transfer of a ribosyl phosphate group from 5-phosphoribose 1-diphosphate to orotate, leading to the formation of orotidine monophosphate (OMP).
  Evidence for the pathway: by sequence model
Step 2 of 2: Orotidine 5'-phosphate decarboxylase, gene pyrF (LBJ_4227), UniProt Q04NB4, EC 4.1.1.23
  orotidine 5'-phosphate + H(+) = UMP + CO2 [RHEA:11596]
  Evidence for the pathway: by sequence model
